Organism: Homo sapiens
Source: DisGeNet, disease

Members (2):
- DNAJB1, PRKACA

Category: Fibrolamellar Hepatocellular Carcinoma